EC 2.3.1.171: anthocyanin 6''-O-malonyltransferase (BRENDA)
Reaction: malonyl-CoA + an anthocyanidin 3-O-beta-D-glucoside = CoA + an anthocyanidin 3-O-(6-O-malonyl-beta-D-glucoside)
Class: Transferases > Acyltransferases > Transferring groups other than aminoacyl groups
Synonyms: 3MaT, anthocyanidin 3-glucoside malonyltransferase, anthocyanin 3-glucoside malonyltransferase, anthocyanin malonyltransferase, Dm3MaT1, Dv3MaT, malonyl-CoA: anthocyanidin 3-O-glucoside-6''-O-malonyltransferase, malonyl-CoA:anthocyanin 3-O-glucoside-6'‘-O-malonyltransferase, malonyl-coenzyme A:anthocyanidin 3-O-glucoside 6''-O-malonyltransferase, malonyl-coenzyme A:anthocyanidin 3-O-glucoside-6'-O-malonyltransferase, malonyl-coenzyme A:anthocyanidin malonyltransferase, malonyl-coenzyme A:anthocyanidin-3-O-beta-D-glucoside 6'‘-O-malonyltransferase, malonyltransferase, anthocyanidin 3-glucoside, Sc3MaT
KEGG pathways: Anthocyanin biosynthesis; Flavone and flavonol biosynthesis
MetaCyc pathways: cyanidin dimalonylglucoside biosynthesis; pelargonidin conjugates biosynthesis; ternatin C5 biosynthesis

Protein:
- Callistephus chinensis, Lactuca sativa, Dahlia pinnata, Pericallis cruenta, Chrysanthemum x morifolium [Teusch 1987, Yamaguchi 1996, Yamaguchi 1999, Suzuki 2003, Unno 2007]
- 3MAT (Q8GSN8); Dahlia pinnata [Suzuki 2002, Yan 2008]
- A0A1D6LCG1; Zea mays [Paulsmeyer 2018]
- Q6WB13; Chrysanthemum x morifolium [Suzuki 2004]

Natural substrates and products:
- malonyl-CoA + delphinidin 3-O-beta-D-glucoside -> CoA + delphinidin 3-O-(6-malonyl-beta-D-glucoside) (because the reaction product delphinidin 3-O-6'-malonylglucoside, is a part of cinerarin biosynthesis, it is highly likely that Sc3MaT is involved in the biosynthesis of cinerarin); Pericallis cruenta [Suzuki 2003]

Substrates and products:
- no reaction with cyanidin 3,5-diglucoside and pelargonidin 3,5-diglucoside; Lactuca sativa, Dahlia pinnata [Yamaguchi 1996, Yamaguchi 1999]
- glutaryl-CoA + pelargonidin 3-O-beta-D-glucoside -> CoA + pelargonidin 3-O-(6-O-glutaryl-beta-D-glucoside) (50% of the activity with malonyl-CoA); Callistephus chinensis [Teusch 1987]
- malonyl-CoA + cyanidin 3-O-beta-D-glucoside -> CoA + cyanidin 3-O-(6-O-malonyl-beta-D-glucoside); Callistephus chinensis, Lactuca sativa, Dahlia pinnata, Chrysanthemum x morifolium [Teusch 1987, Yamaguchi 1996, Yamaguchi 1999, Suzuki 2004, Unno 2007]
- malonyl-CoA + cyanidin 3-O-beta-D-glucoside -> CoA + cyanidin 3-O-(6-O-malonyl-beta-D-glucoside) (110% of the activity with pelargonidin 3-O-glucoside); Pericallis cruenta [Suzuki 2003]
- malonyl-CoA + delphinidin 3,5-di-O-beta-D-glucoside -> CoA + ? (10% of the activity with pelargonidin 3-O-glucoside); Callistephus chinensis [Teusch 1987]
- malonyl-CoA + delphinidin 3-O-beta-D-glucoside -> CoA + delphinidin 3-O-(6-O-malonyl-beta-D-glucoside); Callistephus chinensis, Chrysanthemum x morifolium [Teusch 1987, Suzuki 2004, Unno 2007]
- malonyl-CoA + delphinidin 3-O-beta-D-glucoside -> CoA + delphinidin 3-O-(6-O-malonyl-beta-D-glucoside) (121% of the activity with cyanidin 3-O-glucoside); Dahlia pinnata [Yamaguchi 1999]
- malonyl-CoA + delphinidin 3-O-beta-D-glucoside -> CoA + delphinidin 3-O-(6-O-malonyl-beta-D-glucoside) (137% of the activity with cyanidin 3-O-glucoside); Lactuca sativa [Yamaguchi 1996]
- malonyl-CoA + delphinidin 3-O-beta-D-glucoside -> CoA + delphinidin 3-O-(6-O-malonyl-beta-D-glucoside) (153% of the activity with pelargonidin 3-O-glucoside); Pericallis cruenta [Suzuki 2003]
- malonyl-CoA + malvidin 3-O-beta-D-glucoside -> CoA + malvidin 3-O-(6-O-malonyl-beta-D-glucoside) (122% of the activity with cyanidin 3-O-glucoside); Lactuca sativa [Yamaguchi 1996]
- malonyl-CoA + malvidin 3-O-beta-D-glucoside -> CoA + malvidin 3-O-(6-O-malonyl-beta-D-glucoside) (123% of the activity with cyanidin 3-O-glucoside); Dahlia pinnata [Yamaguchi 1999]
- malonyl-CoA + pelargonidin 3-O-beta-D-glucoside -> CoA + pelargonidin 3-O-(6-O-malonyl-beta-D-glucoside); Callistephus chinensis, Pericallis cruenta, Dahlia pinnata, Chrysanthemum x morifolium [Teusch 1987, Suzuki 2003, Suzuki 2002, Unno 2007]
- malonyl-CoA + pelargonidin 3-O-beta-D-glucoside -> CoA + pelargonidin 3-O-(6-O-malonyl-beta-D-glucoside) (92% of the activity with cyanidin 3-O-glucoside); Lactuca sativa, Dahlia pinnata [Yamaguchi 1996, Yamaguchi 1999]
- malonyl-CoA + peonidin 3-O-beta-D-glucoside -> CoA + peonidin 3-O-(6-O-malonyl-beta-D-glucoside) (95% of the activity with cyanidin 3-O-glucoside); Lactuca sativa [Yamaguchi 1996]
- malonyl-CoA + peonidin 3-O-beta-D-glucoside -> CoA + peonidin 3-O-(6-O-malonyl-beta-D-glucoside) (96% of the activity with cyanidin 3-O-glucoside); Dahlia pinnata [Yamaguchi 1999]
- malonyl-CoA + petunidin 3-O-beta-D-glucoside -> CoA + petunidin 3-O-(6-O-malonyl-beta-D-glucoside) (110% of the activity with cyanidin 3-O-glucoside); Dahlia pinnata [Yamaguchi 1999]
- malonyl-CoA + petunidin 3-O-beta-D-glucoside -> CoA + petunidin 3-O-(6-O-malonyl-beta-D-glucoside) (86% of the activity with cyanidin 3-O-glucoside); Lactuca sativa [Yamaguchi 1996]
- malonyl-CoA + quercetin 3-O-beta-D-glucoside -> CoA + quercetin 3-O-(6-O-malonyl-beta-D-glucoside); Chrysanthemum x morifolium [Suzuki 2004]
- methylmalonyl-CoA + cyanidin 3-O-beta-D-glucoside -> CoA + cyanidin 3-O-(6-O-methylmalonyl-beta-D-glucoside); Chrysanthemum x morifolium [Suzuki 2004]
- methylmalonyl-CoA + pelargonidin 3-O-beta-D-glucoside -> CoA + pelargonidin 3-O-(6-O-methylmalonyl-beta-D-glucoside) (15% of the activity with methylmalonyl-CoA); Pericallis cruenta [Suzuki 2003]
- methylmalonyl-CoA + pelargonidin 3-O-beta-D-glucoside -> CoA + pelargonidin 3-O-(6-O-methylmalonyl-beta-D-glucoside) (30% of the activity with malonyl-CoA); Callistephus chinensis [Teusch 1987]
- succinyl-CoA + cyanidin 3-O-beta-D-glucoside -> CoA + cyanidin 3-O-(6-O-succinyl-beta-D-glucoside); Chrysanthemum x morifolium [Suzuki 2004]
- succinyl-CoA + cyanidin 3-O-beta-D-glucoside -> CoA + cyanidin 3-O-(6-O-succinyl-beta-D-glucoside) (7% of the activity with malonyl-CoA); Dahlia pinnata [Yamaguchi 1999]
- succinyl-CoA + pelargonidin 3-O-beta-D-glucoside -> CoA + pelargonidin 3-O-(6-O-succinyl-beta-D-glucoside); Chrysanthemum x morifolium [Suzuki 2004]
- succinyl-CoA + pelargonidin 3-O-beta-D-glucoside -> CoA + pelargonidin 3-O-(6-O-succinyl-beta-D-glucoside) (20% of the activity with methylmalonyl-CoA); Pericallis cruenta [Suzuki 2003]
- succinyl-CoA + pelargonidin 3-O-beta-D-glucoside -> CoA + pelargonidin 3-O-(6-O-succinyl-beta-D-glucoside) (40% of the activity with malonyl-CoA); Callistephus chinensis [Teusch 1987]

Inhibitors (-):
- 0.1 mM EDTA or 0.1 mM CaCl2, CoCl2, FeCl2, MnCl2, NiCl2 or SnCl2 have negligible effects on the enzyme activity; Pericallis cruenta [Suzuki 2003]
- acetyl-CoA (0.1 mM, 63% inhibition); Pericallis cruenta [Suzuki 2003]
- CaCl2 (1 mM, 20% inhibition); Callistephus chinensis [Teusch 1987]
- CdCl2 (0.1 mM, 48% loss of activity); Pericallis cruenta [Suzuki 2003]
- CoA (0.1 mM, 13% inhibition); Dahlia pinnata [Suzuki 2002]
- CoA (0.1 mM, 67% inhibition); Pericallis cruenta [Suzuki 2003]
- CoCl2 (1 mM, 9% inhibition); Callistephus chinensis [Teusch 1987]
- Cu2+; Dahlia pinnata [Yamaguchi 1999]
- Cu2+ (0.1 mM, 20°C, 20 min, complete inhibition); Dahlia pinnata [Suzuki 2002]
- CuCl2 (0.1 mM, complete inhibition); Pericallis cruenta [Suzuki 2003]
- CuSO4 (1 mM, 80% inhibition); Callistephus chinensis [Teusch 1987]
- diethyldicarbonate (1 mM, 45% inhibition); Callistephus chinensis [Teusch 1987]
- diethyldithiocarbamate (2 mM, 36% inhibition); Callistephus chinensis [Teusch 1987]
- EDTA (2 mM, 34% inhibition); Callistephus chinensis [Teusch 1987]
- Fe2+ (0.1 mM, 64% inhibition); Dahlia pinnata [Suzuki 2002]
- FeSO4 (1 mM, 45% inhibition); Callistephus chinensis [Teusch 1987]
- Hg2+ (0.1 mM, 65% inhibition); Dahlia pinnata [Suzuki 2002]
- HgCl2 (0.1 mM, complete inhibition); Pericallis cruenta [Suzuki 2003]
- KCN (1 mM, 26% inhibition); Callistephus chinensis [Teusch 1987]
- MgCl2 (0.1 mM, 52% inhibition); Pericallis cruenta [Suzuki 2003]
- MgCl2 (1 mM, 14% inhibition); Callistephus chinensis [Teusch 1987]
- MnCl2 (1 mM, 28% inhibition); Callistephus chinensis [Teusch 1987]
- NEM (5 mM, 20°C, 20 min, complete inhibition); Dahlia pinnata [Suzuki 2002]
- NEM (5 mM, complete inhibition); Pericallis cruenta [Suzuki 2003]
- PCMB (0.2 mM, 64% inhibition); Callistephus chinensis [Teusch 1987]
- ZnCl2 (0.1 mM, 66% inhibition); Pericallis cruenta [Suzuki 2003]
- ZnCl2 (1 mM, 37% inhibition); Callistephus chinensis [Teusch 1987]
- ZnSO4 (1 mM, 46% inhibition); Callistephus chinensis [Teusch 1987]

KM:
- 0.0028 mM for cyanidin 3-O-beta-D-glucoside; Chrysanthemum x morifolium [Suzuki 2004]
- 0.0041 mM for malonyl-CoA; Chrysanthemum x morifolium [Suzuki 2004]
- 0.011 mM for pelargonidin 3-O-beta-D-glucoside; Pericallis cruenta [Suzuki 2003]
- 0.0188 mM for malonyl-CoA (pH 7.0, 30°C); Dahlia pinnata [Suzuki 2002]
- 0.0467 mM for pelargonidin 3-O-beta-D-glucoside (pH 7.0, 30°C); Dahlia pinnata [Suzuki 2002]
- 0.061 mM for malonyl-CoA; Pericallis cruenta [Suzuki 2003]

kcat:
- 1.2 s-1 for cyanidin 3-O-beta-D-glucoside (mutant Y411N, pH 7.0, 30°C); Chrysanthemum x morifolium [Unno 2007]
- 1.5 s-1 for cyanidin 3-O-beta-D-glucoside (mutant T35G, pH 7.0, 30°C); Chrysanthemum x morifolium [Unno 2007]
- 11 s-1 for cyanidin 3-O-beta-D-glucoside (wild-type, pH 7.0, 30°C); Chrysanthemum x morifolium [Unno 2007]
- 11.1 s-1 for cyanidin 3-O-beta-D-glucoside; Chrysanthemum x morifolium [Suzuki 2004]
- 2.3 s-1 for cyanidin 3-O-beta-D-glucoside (mutant A413T, pH 7.0, 30°C); Chrysanthemum x morifolium [Unno 2007]
- 3.4 s-1 for cyanidin 3-O-beta-D-glucoside (mutant A38P, pH 7.0, 30°C); Chrysanthemum x morifolium [Unno 2007]
- 3.9 s-1 for cyanidin 3-O-beta-D-glucoside (mutant L37V, pH 7.0, 30°C); Chrysanthemum x morifolium [Unno 2007]
- 4.2 s-1 for cyanidin 3-O-beta-D-glucoside (mutant Q51P, pH 7.0, 30°C); Chrysanthemum x morifolium [Unno 2007]
- 6.4 s-1 for cyanidin 3-O-beta-D-glucoside (mutant K419N, pH 7.0, 30°C); Chrysanthemum x morifolium [Unno 2007]
- 7.3 s-1 for malonyl-CoA (pH 7.0, 30°C, value is obtained by measurement of formation of pelargonidin 3-O-(6'-O-malonyl-beta-D-glucoside)); Dahlia pinnata [Suzuki 2002]
- 7.3 s-1 for pelargonidin 3-O-beta-D-glucoside (pH 7.0, 30°C, value is obtained by measurement of formation of pelargonidin 3-O-(6'-O-malonyl-beta-D-glucoside)); Dahlia pinnata [Suzuki 2002]
- 8.8 s-1 for malonyl-CoA; Pericallis cruenta [Suzuki 2003]
- 8.8 s-1 for pelargonidin 3-O-beta-D-glucoside; Pericallis cruenta [Suzuki 2003]

Function:
- malfunction (knockouts of AAT1 generated by a Mu transposon insertion return the reduced acylation phenotype. With this it can be concluded that AAT1 is the gene responsible for the reduced acylation trait); Zea mays [Paulsmeyer 2018]

Source tissue:
- flower; Pericallis cruenta, Dahlia pinnata, Chrysanthemum x morifolium [Suzuki 2003, Suzuki 2002, Suzuki 2004]
- leaf; Lactuca sativa [Yamaguchi 1996]
- petal; Chrysanthemum x morifolium [Suzuki 2004, Unno 2007]

Variants:
- swapping of regions A, B and C of anthocyanidin 3-O-glucoside-6-malonyltransferase and anthocyanidin 3-O-glucoside-3,6-dimalonyltransferase and identification of amino acid residues that are important for anthocyanidin 3-O-glucoside-3,6-dimalonyltransferase activity in regions A and C; Chrysanthemum x morifolium [Unno 2007]
- A38P (mutant in 3-O-glucoside-6-malonyltransferase containing regions A and C of anthocyanidin 3-O-glucoside-3,6-dimalonyltransferase, threefold decrease in 3-O-glucoside-6-malonyltransferase activity, anthocyanidin 3-O-glucoside-3,6-dimalonyltransferase activity is 50% of 3-O-glucoside-3,6-dimalonyltransferase wild-type); Chrysanthemum x morifolium [Unno 2007]
- A413T (mutant in 3-O-glucoside-6-malonyltransferase containing regions A and C of anthocyanidin 3-O-glucoside-3,6-dimalonyltransferase, fivefold decrease in 3-O-glucoside-6-malonyltransferase activity, anthocyanidin 3-O-glucoside-3,6-dimalonyltransferase activity is 50% of 3-O-glucoside-3,6-dimalonyltransferase wild-type); Chrysanthemum x morifolium [Unno 2007]
- biotechnology (production of anthocyanins to use their anti-oxidative, anti-inflammatory, anti-cancer, anti-obesity, anti-diabetic, and cardioprotective properties); Dahlia pinnata [Yan 2008]
- K419N (mutant in 3-O-glucoside-6-malonyltransferase containing regions A and C of anthocyanidin 3-O-glucoside-3,6-dimalonyltransferase, 50% decrease in 3-O-glucoside-6-malonyltransferase activity, anthocyanidin 3-O-glucoside-3,6-dimalonyltransferase activity is 70% of 3-O-glucoside-3,6-dimalonyltransferase wild-type); Chrysanthemum x morifolium [Unno 2007]
- L37V (mutant in 3-O-glucoside-6-malonyltransferase containing regions A and C of anthocyanidin 3-O-glucoside-3,6-dimalonyltransferase, threefold decrease in 3-O-glucoside-6-malonyltransferase activity, anthocyanidin 3-O-glucoside-3,6-dimalonyltransferase activity similar to 3-O-glucoside-3,6-dimalonyltransferase wild-type); Chrysanthemum x morifolium [Unno 2007]
- medicine (production of anthocyanins to use their anti-oxidative, anti-inflammatory, anti-cancer, anti-obesity, anti-diabetic, and cardioprotective properties); Dahlia pinnata [Yan 2008]
- Q51P (mutant in 3-O-glucoside-6-malonyltransferase containing regions A and C of anthocyanidin 3-O-glucoside-3,6-dimalonyltransferase, 2.5fold decrease in 3-O-glucoside-6-malonyltransferase activity, anthocyanidin 3-O-glucoside-3,6-dimalonyltransferase activity is 50% of 3-O-glucoside-3,6-dimalonyltransferase wild-type); Chrysanthemum x morifolium [Unno 2007]
- synthesis (production of anthocyanins to use their anti-oxidative, anti-inflammatory, anti-cancer, anti-obesity, anti-diabetic, and cardioprotective properties); Dahlia pinnata [Yan 2008]
- T35G (mutant in 3-O-glucoside-6-malonyltransferase containing regions A and C of anthocyanidin 3-O-glucoside-3,6-dimalonyltransferase, sixfold decrease in 3-O-glucoside-6-malonyltransferase activity, increase in anthocyanidin 3-O-glucoside-3,6-dimalonyltransferase activity); Chrysanthemum x morifolium [Unno 2007]
- Y411N (mutant in 3-O-glucoside-6-malonyltransferase containing regions A and C of anthocyanidin 3-O-glucoside-3,6-dimalonyltransferase, ninefold decrease in 3-O-glucoside-6-malonyltransferase activity, no anthocyanidin 3-O-glucoside-3,6-dimalonyltransferase activity); Chrysanthemum x morifolium [Unno 2007]

Subunits:
- x * 51224, calculation from nucleotide sequence; Chrysanthemum x morifolium [Suzuki 2004]

Molecular weight:
- 51224 Da (x * 51224, calculation from nucleotide sequence); Chrysanthemum x morifolium [Suzuki 2004]

pH optimum:
- 7; Callistephus chinensis [Teusch 1987]
- 7.5; Lactuca sativa, Dahlia pinnata, Pericallis cruenta [Yamaguchi 1996, Yamaguchi 1999, Suzuki 2003]
- 8.5; Dahlia pinnata [Suzuki 2002]

pH range:
- 6.2-8.7 (50% of maximal activity at pH 6.2 and pH 8.7); Lactuca sativa [Yamaguchi 1996]
- 6.4-9.7 (50% of maximal activity at pH 6.4 and at pH 9.7); Dahlia pinnata [Yamaguchi 1999]

Temperature optimum:
- 50 °C; Callistephus chinensis [Teusch 1987]

Temperature range:
- 30-80 °C (50% of maximal activity at 30°C and at 80°C, 0°C: 17% of maximal activity activity); Callistephus chinensis [Teusch 1987]

pH stability:
- 5.5-7.5 (pH 7.0, 20 min, stable); Pericallis cruenta [Suzuki 2003]

Thermal stability:
- 30 °C (pH 7.0, 20 min, stable below); Pericallis cruenta [Suzuki 2003]

Storage:
- -20°C, enzyme preparation can be stored for several weeks without appreciable loss of activity; Callistephus chinensis [Teusch 1987]

Cloning:
- expressed as recombinant protein in Escherichia coli, together with other enzymes of the anthocyanidin 3-O-glucoside biosynthetic pathway; Dahlia pinnata [Yan 2008]
- expression in Escherichia coli; Chrysanthemum x morifolium [Suzuki 2004]
- expression in Escherichia coli JM109 under the control of T5 promoter as an in-frame N-terminal fusion with a His6 tag; Pericallis cruenta [Suzuki 2003]
- expression in Escherichia coli. Creation of transgenic Petunia hybrida harboring Dv3MaT cDNA; Dahlia pinnata [Suzuki 2002]

Application:
- agriculture (the enzyme may serve as a tool for the metabolic engineering of flavonoid biosynthesis leading to the accumulation of cinerarin in flowers, which results in the coloration of blue flowers); Pericallis cruenta [Suzuki 2003]
- agriculture (the gene for anthocyanin malonyltransferase should be useful in the stabilization of anthocyanin pigments, which enable flower color modification in transgenic plants); Dahlia pinnata [Suzuki 2002]

Names used:
- 3MaT; Pericallis cruenta, Dahlia pinnata [Suzuki 2003, Suzuki 2002]
- AAT1; Zea mays [Paulsmeyer 2018]
- anthocyanidin 3-glucoside malonyltransferase; Dahlia pinnata, Pericallis cruenta [Yamaguchi 1999, Suzuki 2003]
- anthocyanidin 3-O-glucoside 6''-O-acyltransferase-like; Zea mays [Paulsmeyer 2018]
- anthocyanidin malonyltransferase; Zea mays [Paulsmeyer 2018]
- anthocyanin 3-glucoside malonyltransferase; Pericallis cruenta [Suzuki 2003]
- anthocyanin acyltransferase 1; Zea mays [Paulsmeyer 2018]
- anthocyanin malonyltransferase; Dahlia pinnata [Suzuki 2002]
- Dm3MaT1; Chrysanthemum x morifolium [Suzuki 2004, Unno 2007]
- Dv3MaT; Pericallis cruenta, Dahlia pinnata [Suzuki 2003, Yan 2008]
- malonyl-CoA: anthocyanidin 3-O-glucoside-6''-O-malonyltransferase; Dahlia pinnata [Yan 2008]
- malonyl-CoA:anthocyanin 3-O-glucoside-6'-O-malonyltransferase; Pericallis cruenta [Suzuki 2003]
- malonyl-coenzyme A:anthocyanidin 3-O-glucoside 6''-O-malonyltransferase; Pericallis cruenta [Suzuki 2003]
- malonyl-coenzyme A:anthocyanidin 3-O-glucoside-6"-O-malonyltransferase; Dahlia pinnata [Suzuki 2002]
- malonyl-coenzyme A:anthocyanidin malonyltransferase; Lactuca sativa [Yamaguchi 1996]
- malonyl-coenzyme A:anthocyanidin-3-O-beta-D-glucoside 6''-O-malonyltransferase; Pericallis cruenta [Suzuki 2003]
- malonyltransferase, anthocyanidin 3-glucoside; Pericallis cruenta [Suzuki 2003]
- protein GRMZM2G387394; Zea mays [Paulsmeyer 2018]
- Sc3MaT; Pericallis cruenta [Suzuki 2003]

References:
[Teusch 1987] Teusch, M.; Forkmann, G. Malonyl-coenzyme A:anthocyanidin 3-glucoside malonyltransferase from flowers of Callistephus chinensis (1987), Phytochemistry, 26, 2181-2183.
[Yamaguchi 1996] Yamaguchi, M.A.; Kawanobu, S.; Maki, T.; Ino, I. Cyanidin 3-malonylglucoside and malonyl-coenzyme A: anthocyanidin malonyltransferase in Lactuca sativa leaves (1996), Phytochemistry, 42, 661-663.
[Yamaguchi 1999] Yamaguchi, M.A.; Oshida, N.; Nakayama, M.; Koshioka, M.; Yamaguchi, Y.; Ino, I. Anthocyanidin 3-glucoside malonyltransferase from Dahlia variabilis (1999), Phytochemistry, 52, 15-18.
[Suzuki 2003] Suzuki, H.; Sawada, S.; Yonekura-Sakakibara, K.; Nakayama, T.; Yamaguchi, M.; Nishino, T. Identification of a cDNA encoding malonyl-coenzyme A:anthocyanidin 3-O-glucoside 6''-O-malonyltransferase from cineraria (Senecio cruentus) flowers (2003), Plant Biotechnol., 20, 229-234.
[Suzuki 2002] Suzuki, H.; Nakayama, T.; Yonekura-Sakakibara, K.; Fukui, Y.; Nakamura, N.; Yamaguchi, M.A.; Tanaka, Y.; Kusumi, T.; Nishino, T. cDNA cloning, heterologous expressions, and functional characterization of malonyl-coenzyme A:anthocyanidin 3-O-glucoside-6"-O-malonyltransferase from dahlia flowers (2002), Plant Physiol., 130, 2142-2151.
[Suzuki 2004] Suzuki, H.; Nakayama, T.; Yamaguchi, M.a.; Nishino, T. cDNA cloning and characterization of two Dendranthema x morifolium anthocyanin malonyltransferases with different functional activities. (2004), Plant Sci., 166, 89-96.
[Unno 2007] Unno, H.; Ichimaida, F.; Suzuki, H.; Takahashi, S.; Tanaka, Y.; Saito, A.; Nishino, T.; Kusunoki, M.; Nakayama, T. Structural and mutational studies of anthocyanin malonyltransferases establish the features of BAHD enzyme catalysis (2007), J. Biol. Chem., 282, 15812-15822.
[Yan 2008] Yan, Y.; Li, Z.; Koffas, M.A. High-yield anthocyanin biosynthesis in engineered Escherichia coli (2008), Biotechnol. Bioeng., 100, 126-140.
[Paulsmeyer 2018] Paulsmeyer, M.N.; Brown, P.J.; Juvik, J.A. Discovery of anthocyanin acyltransferase 1 (AAT1) in maize using genotyping-by-sequencing (GBS) (2018), G3 (Bethesda), 8, 3669-3678 .